The Macrocyclic Oligocholate (Oligocholate) Family (TC 1.D.29)

Transporter Classification Database family. Class 1: Channels/Pores; subclass 1.D: Non-Ribosomally Synthesized Channels.

Hydrophobic interactions normally are not considered a major driving force for self-assembly in a hydrophobic environment. When macrocyclic oligocholates were placed within lipid membranes, however, the macrocycles pulled water molecules from the aqueous phase into their hydrophilic internal cavities (Cho et al., 2011). These water molecules had strong tendencies to aggregate in a hydrophobic environment and templated the macrocycles to self-assemble into transmembrane nanopores. This effect resulted in some highly unusual transport behavior. Cholesterol normally increases the hydrophobicity of lipid membranes and makes them less permeable to hydrophilic molecules. The permeability of glucose across the oligocholate-containing membranes, however, increased significantly upon the inclusion of cholesterol. Large hydrophilic molecules tend to have difficulty traversing a hydrophobic barrier, but the cyclic cholate tetramer was more effective at permeating maltotriose than glucose (Cho et al., 2011).

Macrocyclic oligocholates stack on top of one another in lipid membranes to form nanopores. Cholate oligomers terminated with guanidinium and carboxylate groups were found to cause efflux of hydrophilic molecules such as glucose, maltotriose, and carboxyfluorescein (CF) from POPC/POPG liposomes (Cho and Zhao, 2011). The cholate trimer outperformed other oligomers in transport. A dependence on chain length argued against random intermolecular aggregates as the active transporters. Efflux of glucose increased significantly when the bilayers contained 30 mol% cholesterol. Hill analysis suggested that the active transporter consisted of four molecules. The oligocholates were proposed to fold into 'noncovalent macrocycles' by the guanidinium-carboxylate salt bridge and stack on top of one another to form similar transmembrane pores as their covalent counterparts (Cho and Zhao, 2011).

The aggregation of macrocyclic oligocholates with introverted hydrophilic groups and aromatic side chains allows stacking in membranes to form transmembrane nanopores. Smaller, more rigid macrocycles stacked better than larger, more flexible ones because the cholate building blocks in the latter could rotate outward and diminish the conformation needed for the water-templated hydrophobic stacking. The acceptor-acceptor interactions among naphthalenediimide (NDI) groups were more effective than the pyrene-NDI donor-acceptor interactions in promoting the transmembrane pore formation of the oligocholate macrocycles (Widanapathirana and Zhao, 2012 a, b).